Text mining of the figure suggests these Homo sapiens genes: CASP2, CASP10, MAPK14, CASP1, CASP8, MAPK8, CASP5, CASP14, MAPK12, MAPK13, CASP9, CASP3, CASP12, MAPK3, MAPK1, CASP4, MAPK11, MAPK9, MAPK10, CASP7, CASP6

Caption: Molecular model outlining the proposed mechanism for the stimulatory effects of resveratrol and curcumin on IL-1β- or U0126-induced MAPK pathway inhibition and apoptosis in primary chondrocytes in vitro. Signal transduction through β1-integrins leads to the activation of the Ras-MAP Kinase signaling pathway. Activation of the MAPK pathway may be one of the mechanisms by which β1-integrins regulate chondrocyte gene expression. Previous studies have shown that activation of the MAPK pathway regulates the activity of a number of intracellular signaling proteins through phosphorylation. Erk1/Erk2, a downstream kinase of the MAPK pathway, regulates the expression and activity of various transcription factors. Specific inhibition of Erk1/Erk2 by U0126 or IL-1β results in cleavage of caspase-3 in human chondrocytes in vitro. Since activation of caspase-3 and DNA fragmentation are common features of apoptosis, the specific inhibition of the Ras-mitogen-activated kinase leads to chondrocyte apoptosis. Resveratrol and curcumin both block the inhibition effect of U0126 or IL-1β on the MAPK pathway in chondrocytes
Paper: Curcumin synergizes with resveratrol to stimulate the MAPK signaling pathway in human articular chondrocytes in vitro. Mehdi Shakibaei, et al. Genes Nutr. 2011 May;6(2):171-179. PMC3092909, F5
Pathway figure: Molecular model outlining the proposed mechanism for the stimulatory effects of resveratrol and curcumin on IL-1Beta- or U0126-induced MAPK pathway inhibition and apoptosis in primary chondrocytes in vitro
